Kinetic measurements of one enzymatic reaction
Arabidopsis thaliana: trans-cinnamate 4-monooxygenase (EC 1.14.14.91), CYP73A5 (P92994). Source: Non-natural cinnamic acid derivatives as substrates of cinnamate 4-hydroxylase (PMID 17141284).
  - forward direction; rate law Michaelis-Menten; recombinant; 30 °C; Km(2-Chloro-trans-cinnamate) 2.2e-06 ± 4e-07 M, kcat 1.097 ± 0.1433 s^-1, concentration(2-Chloro-trans-cinnamate) 5e-07 to 4e-05 M, concentration(NADPH) 0.001 M, kcat/Km(2-Chloro-trans-cinnamate) 4.917e+05 M^-1 s^-1

Reaction: H+ + NADPH + O2 + 2-Chloro-trans-cinnamate <-> H2O + NADP+ + 2-Chloro-4-hydroxycinnamate (SABIO-RK)
MetaNetX Reaction: MNXR132117